Possible Homo sapiens genes, matched automatically to the figure's text: MAPK6, CD80, CD36, CD86, CD163, STAT3, SOX9, TNF, IL1B, ARG1, FUS

Caption: Macrophage polarization in cartilage tissue. a The phenotype of macrophage polarization. Synovial macrophages can be derived from monocytes that originally reside in synovial tissue or in the circulation. Evidence suggests that primary macrophages (M0) can be activated and differentiate into the M1 phenotype (INF-γ and LPS stimulation) and M2 phenotype (IL-4 and IL-13 stimulation). Both M1-polarized (subdivided into M1a-c, which promotes the inflammatory response) and M2-polarized (subdivided into M2a-d, which suppresses the inflammatory response) macrophages can regulate the function of cartilage tissue through the secretion of exosomes carrying specific cytokines and chemicals. The conversion of the M2 phenotype into the M1 phenotype can effectively delay OA degeneration. b The role of exosomes in regulating macrophage polarization in OA. Left: TGF-β1-stimulated BMSC-derived exosomes attenuate cartilage injury by promoting M2 polarization of synovial macrophages through the miR-135b/MAPK6 signaling pathway. Right: Upon IL-4 or IL-13 stimulation, lncRNA MM2P is upregulated in rat macrophage (RAW264.7) cells and blocks SHP2-mediated dephosphorylation of STAT3 at Try705, thus promoting the transcription of the SOX9 gene. Alternatively, MM2P interacts with the RNA-binding protein FUS to stabilize SOX9 mRNA. Consequently, the elevated SOX9 mRNA and proteins can be delivered to chondrocytes via exosomes to promote cartilage repair. INF-γ interferon-gamma, LPS lipopolysaccharide, IL-4 interleukin (IL)-4, IL-13 interleukin (IL)-13, TGF-β1 transforming growth factor-beta1, BMSCs bone marrow mesenchymal stem cells, MAPK6 mitogen-activated protein kinase 6, SOX9 SRY-box transcription factor 9, STAT3 signal transducer and activator of transcription 3, ncRNAs noncoding RNAs, OA osteoarthritis
Paper: Exosomes rewire the cartilage microenvironment in osteoarthritis: from intercellular communication to therapeutic strategies. Yuangang Wu, et al. Int J Oral Sci. 2022;14:40. PMC9352673, F5
Pathway figure: Exosomes rewire the cartilage microenvironment in osteoarthritis: from intercellular communication to therapeutic strategies
